Caption: The key pathways contributing to the differences in meat quality between female and male chickens (n = 3). F*_X: the breast muscle of female chicken, F*_T: the leg muscle of female chicken, M*_T: the leg muscle of male chicken, M*_X: the breast muscle of male chicken. Circles of different colors represent differences in DEG expression in muscle tissues of different genders. Squares of different colors represent differences in SDMs expression in chicken tissues of different genders
Paper: Integrating transcriptome and metabolome reveals sex-dependent meat quality regulation in Qiandongnan Xiaoxiang chickens. Meilin Hao, et al. BMC Genomics. 2025;26(NA). PMC12709793, F5
Pathway figure: Key pathways contributing to the differences in meat quality between female and male chickens (n = 3)
